Simplified scheme of stimulus–secretion-coupling pathways in the pancreatic beta cell and possible interaction points for alpha cell-derived paracrine signals
Alpha cell regulation of beta cell function. Tilo Moede, et al. Diabetologia. 2020;63(10):2064-2075. PMC7476996, F1

Simplified scheme of stimulus–secretion-coupling pathways in the pancreatic beta cell and possible interaction points for alpha cell-derived paracrine signals. The triggering pathway of GSIS consists of glucose uptake through glucose transporters (GLUT), glucose metabolism, increase in the ATP/ADP ratio, closure of KATP channels (SUR1/Kir6.2) and opening of voltage-dependent Ca2+ channels (VDCC). This Ca2+ influx is the trigger for insulin release. The amount of insulin released is then modified by either metabolic amplification or modulation by extracellular inputs involving signalling through GLP-1 or glucagon receptors and cAMP/PKA/EPAC or through acetylcholine receptors and phospholipase C (PLC)/diacylglycerol (DAG)/protein kinase C (PKC) (denoted by PKC). The depicted extracellular inputs and subsequent signalling pathways represent the points of interaction for alpha cell derived paracrine signals. This figure is available as part of a downloadable slideset

Text mining of the figure suggests these Homo sapiens genes: SLC2A1, PRKCA, PRKCE, PRKCG, PRKCH, PRKCQ, PRKCB, PRKCD, PRKCI, PRKCZ, PRKD3, PRKACG, PRKAR1A, PRKAR2A, PRKAR2B, PRKACA, PRKACB, PRKAR1B, RAPGEF3, WDTC1, ABCC8, KCNJ11
